Relations of Homo sapiens LINC00670 in Comparative Toxicogenomics Database, through Pathway Commons

LINC00670 is affected by 4,4'-sulfonyldiphenol [PMID 31601247]; benzo[e]pyrene [PMID 30157460]; butanal [PMID 26079696]; fulvestrant [PMID 31601247]; methapyrilene [PMID 30157460]; nickel sulfate [PMID 22714537].